Nfil3 (nuclear factor, interleukin 3, regulated)
Mus musculus, PhosphoSitePlus regulatory sites

Protein type: DNA-binding; Transcription factor
UniProt: O08750

Modified sites with a known effect (4):
- K219 sumoylation: ENKFPVIkQEPVELE | domain Vert_IL3-reg_TF | process: transcription, inhibited | note: NK cell production inhibited | PMID 29311361
- S286 phosphorylation: EGVVGKSsDGEDEQQ | domain Vert_IL3-reg_TF | process: transcription, inhibited | note: NK cell production inhibited | PMID 29311361
- S301 phosphorylation: VPKGPIHsPVELQRV | domain Vert_IL3-reg_TF | process: transcription, inhibited | note: NK cell production inhibited | PMID 29311361
- S353 phosphorylation: EGMQKLSsPADAIAK | domain Vert_IL3-reg_TF | process: transcription, inhibited | note: NK cell production inhibited | PMID 29311361
